Compound: 4-Benzyloxy-2'-hydroxy-3',4',5',6'-tetramethoxychalcone
KEGG compound C15080

[Properties]
Formula: C26H26O7
Exact mass: 450.1679
Mol weight: 450.48

[Cross-references]
PubChem: 17396077
NIKKAJI: J2.792.367D
